Benzo(a)pyrene (part 5 of 18)
Mus musculus, Comparative Toxicogenomics Database, MeSH D001564

- AHR protein affects the reaction [Benzo(a)pyrene affects the expression of DHRS7 mRNA] (PMID 22228805)
- AHR protein affects the reaction [Benzo(a)pyrene affects the expression of DLAT mRNA] (PMID 22228805)
- AHR protein affects the reaction [Benzo(a)pyrene affects the expression of DMTN mRNA] (PMID 22228805)
- AHR protein affects the reaction [Benzo(a)pyrene affects the expression of DNAJA3 mRNA] (PMID 22228805)
- AHR protein affects the reaction [Benzo(a)pyrene affects the expression of DPP4 mRNA] (PMID 22228805)
- AHR protein affects the reaction [Benzo(a)pyrene affects the expression of DPYSL2 mRNA] (PMID 22228805)
- AHR protein affects the reaction [Benzo(a)pyrene affects the expression of DTNB mRNA] (PMID 22228805)
- AHR protein affects the reaction [Benzo(a)pyrene affects the expression of DTWD1 mRNA] (PMID 22228805)
- AHR protein affects the reaction [Benzo(a)pyrene affects the expression of DTYMK mRNA] (PMID 22228805)
- AHR protein affects the reaction [Benzo(a)pyrene affects the expression of DUSP22 mRNA] (PMID 22228805)
- AHR protein affects the reaction [Benzo(a)pyrene affects the expression of DUSP3 mRNA] (PMID 22228805)
- AHR protein affects the reaction [Benzo(a)pyrene affects the expression of DUSP4 mRNA] (PMID 22228805)
- AHR protein affects the reaction [Benzo(a)pyrene affects the expression of DYRK1B mRNA] (PMID 22228805)
- AHR protein affects the reaction [Benzo(a)pyrene affects the expression of E2F4 mRNA] (PMID 22228805)
- AHR protein affects the reaction [Benzo(a)pyrene affects the expression of EAR2 mRNA] (PMID 22228805)
- AHR protein affects the reaction [Benzo(a)pyrene affects the expression of EBPL mRNA] (PMID 22228805)
- AHR protein affects the reaction [Benzo(a)pyrene affects the expression of ECH1 mRNA] (PMID 22228805)
- AHR protein affects the reaction [Benzo(a)pyrene affects the expression of ECHDC3 mRNA] (PMID 22228805)
- AHR protein affects the reaction [Benzo(a)pyrene affects the expression of EGLN1 mRNA] (PMID 22228805)
- AHR protein affects the reaction [Benzo(a)pyrene affects the expression of EIF3I mRNA] (PMID 22228805)
- AHR protein affects the reaction [Benzo(a)pyrene affects the expression of EMID1 mRNA] (PMID 22228805)
- AHR protein affects the reaction [Benzo(a)pyrene affects the expression of EPB41L1 mRNA] (PMID 22228805)
- AHR protein affects the reaction [Benzo(a)pyrene affects the expression of EPB41L5 mRNA] (PMID 22228805)
- AHR protein affects the reaction [Benzo(a)pyrene affects the expression of EPSTI1 mRNA] (PMID 22228805)
- AHR protein affects the reaction [Benzo(a)pyrene affects the expression of ERGIC3 mRNA] (PMID 22228805)
- AHR protein affects the reaction [Benzo(a)pyrene affects the expression of ERH mRNA] (PMID 22228805)
- AHR protein affects the reaction [Benzo(a)pyrene affects the expression of ERLIN1 mRNA] (PMID 22228805)
- AHR protein affects the reaction [Benzo(a)pyrene affects the expression of ESPN mRNA] (PMID 22228805)
- AHR protein affects the reaction [Benzo(a)pyrene affects the expression of ESRRB mRNA] (PMID 22228805)
- AHR protein affects the reaction [Benzo(a)pyrene affects the expression of ETFA mRNA] (PMID 22228805)
- AHR protein affects the reaction [Benzo(a)pyrene affects the expression of EXOSC8 mRNA] (PMID 22228805)
- AHR protein affects the reaction [Benzo(a)pyrene affects the expression of EYA2 mRNA] (PMID 22228805)
- AHR protein affects the reaction [Benzo(a)pyrene affects the expression of FA2H mRNA] (PMID 22228805)
- AHR protein affects the reaction [Benzo(a)pyrene affects the expression of FAM20C mRNA] (PMID 22228805)
- AHR protein affects the reaction [Benzo(a)pyrene affects the expression of FASN mRNA] (PMID 22228805)
- AHR protein affects the reaction [Benzo(a)pyrene affects the expression of FASTK mRNA] (PMID 22228805)
- AHR protein affects the reaction [Benzo(a)pyrene affects the expression of FAU mRNA] (PMID 22228805)
- AHR protein affects the reaction [Benzo(a)pyrene affects the expression of FBXL12 mRNA] (PMID 22228805)
- AHR protein affects the reaction [Benzo(a)pyrene affects the expression of FCER1A mRNA] (PMID 22228805)
- AHR protein affects the reaction [Benzo(a)pyrene affects the expression of FCGR2B mRNA] (PMID 22228805)
- AHR protein affects the reaction [Benzo(a)pyrene affects the expression of FCNA mRNA] (PMID 22228805)
- AHR protein affects the reaction [Benzo(a)pyrene affects the expression of FCRL2 mRNA] (PMID 22228805)
- AHR protein affects the reaction [Benzo(a)pyrene affects the expression of FMO1 mRNA] (PMID 22228805)
- AHR protein affects the reaction [Benzo(a)pyrene affects the expression of FOLR2 mRNA] (PMID 22228805)
- AHR protein affects the reaction [Benzo(a)pyrene affects the expression of FOXP3 mRNA] (PMID 22228805)
- AHR protein affects the reaction [Benzo(a)pyrene affects the expression of FOXRED1 mRNA] (PMID 22228805)
- AHR protein affects the reaction [Benzo(a)pyrene affects the expression of FRYL mRNA] (PMID 22228805)
- AHR protein affects the reaction [Benzo(a)pyrene affects the expression of FTH1 mRNA] (PMID 22228805)
- AHR protein affects the reaction [Benzo(a)pyrene affects the expression of FXYD3 mRNA] (PMID 22228805)
- AHR protein affects the reaction [Benzo(a)pyrene affects the expression of FXYD5 mRNA] (PMID 22228805)
- AHR protein affects the reaction [Benzo(a)pyrene affects the expression of G6PDX mRNA] (PMID 22228805)
- AHR protein affects the reaction [Benzo(a)pyrene affects the expression of GABPA mRNA] (PMID 22228805)
- AHR protein affects the reaction [Benzo(a)pyrene affects the expression of GALM mRNA] (PMID 22228805)
- AHR protein affects the reaction [Benzo(a)pyrene affects the expression of GALNT2 mRNA] (PMID 22228805)
- AHR protein affects the reaction [Benzo(a)pyrene affects the expression of GAS2L1 mRNA] (PMID 22228805)
- AHR protein affects the reaction [Benzo(a)pyrene affects the expression of GATB mRNA] (PMID 22228805)
- AHR protein affects the reaction [Benzo(a)pyrene affects the expression of GDPD5 mRNA] (PMID 22228805)
- AHR protein affects the reaction [Benzo(a)pyrene affects the expression of GFRA3 mRNA] (PMID 22228805)
- AHR protein affects the reaction [Benzo(a)pyrene affects the expression of GHDC mRNA] (PMID 22228805)
- AHR protein affects the reaction [Benzo(a)pyrene affects the expression of GJA1 mRNA] (PMID 22228805)
- AHR protein affects the reaction [Benzo(a)pyrene affects the expression of GKAP1 mRNA] (PMID 22228805)
- AHR protein affects the reaction [Benzo(a)pyrene affects the expression of GLT8D2 mRNA] (PMID 22228805)
- AHR protein affects the reaction [Benzo(a)pyrene affects the expression of GLUL mRNA] (PMID 22228805)
- AHR protein affects the reaction [Benzo(a)pyrene affects the expression of GMFG mRNA] (PMID 22228805)
- AHR protein affects the reaction [Benzo(a)pyrene affects the expression of GNAO1 mRNA] (PMID 22228805)
- AHR protein affects the reaction [Benzo(a)pyrene affects the expression of GNGT2 mRNA] (PMID 22228805)
- AHR protein affects the reaction [Benzo(a)pyrene affects the expression of GPAA1 mRNA] (PMID 22228805)
- AHR protein affects the reaction [Benzo(a)pyrene affects the expression of GPC4 mRNA] (PMID 22228805)
- AHR protein affects the reaction [Benzo(a)pyrene affects the expression of GPD1 mRNA] (PMID 22228805)
- AHR protein affects the reaction [Benzo(a)pyrene affects the expression of GPD2 mRNA] (PMID 22228805)
- AHR protein affects the reaction [Benzo(a)pyrene affects the expression of GPNMB mRNA] (PMID 22228805)
- AHR protein affects the reaction [Benzo(a)pyrene affects the expression of GPR183 mRNA] (PMID 22228805)
- AHR protein affects the reaction [Benzo(a)pyrene affects the expression of GPR18 mRNA] (PMID 22228805)
- AHR protein affects the reaction [Benzo(a)pyrene affects the expression of GPR65 mRNA] (PMID 22228805)
- AHR protein affects the reaction [Benzo(a)pyrene affects the expression of GPX4 mRNA] (PMID 22228805)
- AHR protein affects the reaction [Benzo(a)pyrene affects the expression of GRB14 mRNA] (PMID 22228805)
- AHR protein affects the reaction [Benzo(a)pyrene affects the expression of GRIK4 mRNA] (PMID 22228805)
- AHR protein affects the reaction [Benzo(a)pyrene affects the expression of GRIK5 mRNA] (PMID 22228805)
- AHR protein affects the reaction [Benzo(a)pyrene affects the expression of GRPEL1 mRNA] (PMID 22228805)
- AHR protein affects the reaction [Benzo(a)pyrene affects the expression of GSTO2 mRNA] (PMID 22228805)
- AHR protein affects the reaction [Benzo(a)pyrene affects the expression of GUCA1A mRNA] (PMID 22228805)
- AHR protein affects the reaction [Benzo(a)pyrene affects the expression of GYS1 mRNA] (PMID 22228805)
- AHR protein affects the reaction [Benzo(a)pyrene affects the expression of H2-AA mRNA] (PMID 22228805)
- AHR protein affects the reaction [Benzo(a)pyrene affects the expression of H2-AB1 mRNA] (PMID 22228805)
- AHR protein affects the reaction [Benzo(a)pyrene affects the expression of H2-EB1 mRNA] (PMID 22228805)
- AHR protein affects the reaction [Benzo(a)pyrene affects the expression of H2-M2 mRNA] (PMID 22228805)
- AHR protein affects the reaction [Benzo(a)pyrene affects the expression of H2-M3 mRNA] (PMID 22228805)
- AHR protein affects the reaction [Benzo(a)pyrene affects the expression of H3C14 mRNA] (PMID 22228805)
- AHR protein affects the reaction [Benzo(a)pyrene affects the expression of H3F3A mRNA] (PMID 22228805)
- AHR protein affects the reaction [Benzo(a)pyrene affects the expression of H3F3B mRNA] (PMID 22228805)
- AHR protein affects the reaction [Benzo(a)pyrene affects the expression of HADHB mRNA] (PMID 22228805)
- AHR protein affects the reaction [Benzo(a)pyrene affects the expression of HAGH mRNA] (PMID 22228805)
- AHR protein affects the reaction [Benzo(a)pyrene affects the expression of HAT1 mRNA] (PMID 22228805)
- AHR protein affects the reaction [Benzo(a)pyrene affects the expression of HAVCR2 mRNA] (PMID 22228805)
- AHR protein affects the reaction [Benzo(a)pyrene affects the expression of HCAR1 mRNA] (PMID 22228805)
- AHR protein affects the reaction [Benzo(a)pyrene affects the expression of HCCS mRNA] (PMID 22228805)
- AHR protein affects the reaction [Benzo(a)pyrene affects the expression of HCN2 mRNA] (PMID 22228805)
- AHR protein affects the reaction [Benzo(a)pyrene affects the expression of HDAC5 mRNA] (PMID 22228805)
- AHR protein affects the reaction [Benzo(a)pyrene affects the expression of HDLBP mRNA] (PMID 22228805)
- AHR protein affects the reaction [Benzo(a)pyrene affects the expression of HEMK1 mRNA] (PMID 22228805)
- AHR protein affects the reaction [Benzo(a)pyrene affects the expression of HEXD mRNA] (PMID 22228805)
- AHR protein affects the reaction [Benzo(a)pyrene affects the expression of HIBADH mRNA] (PMID 22228805)
- AHR protein affects the reaction [Benzo(a)pyrene affects the expression of HIPK3 mRNA] (PMID 22228805)
- AHR protein affects the reaction [Benzo(a)pyrene affects the expression of HLX mRNA] (PMID 22228805)
- AHR protein affects the reaction [Benzo(a)pyrene affects the expression of HOXB4 mRNA] (PMID 22228805)
- AHR protein affects the reaction [Benzo(a)pyrene affects the expression of HPCAL4 mRNA] (PMID 22228805)
- AHR protein affects the reaction [Benzo(a)pyrene affects the expression of HPCA mRNA] (PMID 22228805)
- AHR protein affects the reaction [Benzo(a)pyrene affects the expression of HPGD mRNA] (PMID 22228805)
- AHR protein affects the reaction [Benzo(a)pyrene affects the expression of HSP90AB1 mRNA] (PMID 22228805)
- AHR protein affects the reaction [Benzo(a)pyrene affects the expression of HSPA9 mRNA] (PMID 22228805)
- AHR protein affects the reaction [Benzo(a)pyrene affects the expression of HSPB3 mRNA] (PMID 22228805)
- AHR protein affects the reaction [Benzo(a)pyrene affects the expression of HSPB6 mRNA] (PMID 22228805)
- AHR protein affects the reaction [Benzo(a)pyrene affects the expression of HSPD1 mRNA] (PMID 22228805)
- AHR protein affects the reaction [Benzo(a)pyrene affects the expression of HSPE1 mRNA] (PMID 22228805)
- AHR protein affects the reaction [Benzo(a)pyrene affects the expression of HUWE1 mRNA] (PMID 22228805)
- AHR protein affects the reaction [Benzo(a)pyrene affects the expression of HVCN1 mRNA] (PMID 22228805)
- AHR protein affects the reaction [Benzo(a)pyrene affects the expression of ICAM2 mRNA] (PMID 22228805)
- AHR protein affects the reaction [Benzo(a)pyrene affects the expression of ID1 mRNA] (PMID 22228805)
- AHR protein affects the reaction [Benzo(a)pyrene affects the expression of IDH2 mRNA] (PMID 22228805)
- AHR protein affects the reaction [Benzo(a)pyrene affects the expression of IDH3A mRNA] (PMID 22228805)
- AHR protein affects the reaction [Benzo(a)pyrene affects the expression of IFI27L1 mRNA] (PMID 22228805)
- AHR protein affects the reaction [Benzo(a)pyrene affects the expression of IFI47 mRNA] (PMID 22228805)
- AHR protein affects the reaction [Benzo(a)pyrene affects the expression of IGSF9 mRNA] (PMID 22228805)
- AHR protein affects the reaction [Benzo(a)pyrene affects the expression of IGTP mRNA] (PMID 22228805)
- AHR protein affects the reaction [Benzo(a)pyrene affects the expression of IL18 mRNA] (PMID 22228805)
- AHR protein affects the reaction [Benzo(a)pyrene affects the expression of IL2RG mRNA] (PMID 22228805)
- AHR protein affects the reaction [Benzo(a)pyrene affects the expression of IL7 mRNA] (PMID 22228805)
- AHR protein affects the reaction [Benzo(a)pyrene affects the expression of INSIG1 mRNA] (PMID 22228805)
- AHR protein affects the reaction [Benzo(a)pyrene affects the expression of IRS3 mRNA] (PMID 22228805)
- AHR protein affects the reaction [Benzo(a)pyrene affects the expression of ISG20 mRNA] (PMID 22228805)
- AHR protein affects the reaction [Benzo(a)pyrene affects the expression of ITGAE mRNA] (PMID 22228805)
- AHR protein affects the reaction [Benzo(a)pyrene affects the expression of ITPKA mRNA] (PMID 22228805)
- AHR protein affects the reaction [Benzo(a)pyrene affects the expression of JADE1 mRNA] (PMID 22228805)
- AHR protein affects the reaction [Benzo(a)pyrene affects the expression of JPT1 mRNA] (PMID 22228805)
- AHR protein affects the reaction [Benzo(a)pyrene affects the expression of KAZALD1 mRNA] (PMID 22228805)
- AHR protein affects the reaction [Benzo(a)pyrene affects the expression of KCNK15 mRNA] (PMID 22228805)
- AHR protein affects the reaction [Benzo(a)pyrene affects the expression of KCNS3 mRNA] (PMID 22228805)
- AHR protein affects the reaction [Benzo(a)pyrene affects the expression of KCTD15 mRNA] (PMID 22228805)
- AHR protein affects the reaction [Benzo(a)pyrene affects the expression of KDM4B mRNA] (PMID 22228805)
- AHR protein affects the reaction [Benzo(a)pyrene affects the expression of KIF21A mRNA] (PMID 22228805)
- AHR protein affects the reaction [Benzo(a)pyrene affects the expression of KIFC2 mRNA] (PMID 22228805)
- AHR protein affects the reaction [Benzo(a)pyrene affects the expression of KLHL32 mRNA] (PMID 22228805)
- AHR protein affects the reaction [Benzo(a)pyrene affects the expression of KLHL8 mRNA] (PMID 22228805)
- AHR protein affects the reaction [Benzo(a)pyrene affects the expression of KLRD1 mRNA] (PMID 22228805)
- AHR protein affects the reaction [Benzo(a)pyrene affects the expression of KMT5A mRNA] (PMID 22228805)
- AHR protein affects the reaction [Benzo(a)pyrene affects the expression of KRIT1 mRNA] (PMID 22228805)
- AHR protein affects the reaction [Benzo(a)pyrene affects the expression of L1TD1 mRNA] (PMID 22228805)
- AHR protein affects the reaction [Benzo(a)pyrene affects the expression of LAG3 mRNA] (PMID 22228805)
- AHR protein affects the reaction [Benzo(a)pyrene affects the expression of LARS2 mRNA] (PMID 22228805)
- AHR protein affects the reaction [Benzo(a)pyrene affects the expression of LETM1 mRNA] (PMID 22228805)
- AHR protein affects the reaction [Benzo(a)pyrene affects the expression of LMF1 mRNA] (PMID 22228805)
- AHR protein affects the reaction [Benzo(a)pyrene affects the expression of LMTK2 mRNA] (PMID 22228805)
- AHR protein affects the reaction [Benzo(a)pyrene affects the expression of LNPEP mRNA] (PMID 22228805)
- AHR protein affects the reaction [Benzo(a)pyrene affects the expression of LONP2 mRNA] (PMID 22228805)
- AHR protein affects the reaction [Benzo(a)pyrene affects the expression of LPXN mRNA] (PMID 22228805)
- AHR protein affects the reaction [Benzo(a)pyrene affects the expression of LRCH4 mRNA] (PMID 22228805)
- AHR protein affects the reaction [Benzo(a)pyrene affects the expression of LRRC20 mRNA] (PMID 22228805)
- AHR protein affects the reaction [Benzo(a)pyrene affects the expression of LRRC24 mRNA] (PMID 22228805)
- AHR protein affects the reaction [Benzo(a)pyrene affects the expression of LSM8 mRNA] (PMID 22228805)
- AHR protein affects the reaction [Benzo(a)pyrene affects the expression of LSS mRNA] (PMID 22228805)
- AHR protein affects the reaction [Benzo(a)pyrene affects the expression of LTC4S mRNA] (PMID 22228805)
- AHR protein affects the reaction [Benzo(a)pyrene affects the expression of LY86 mRNA] (PMID 22228805)
- AHR protein affects the reaction [Benzo(a)pyrene affects the expression of LY9 mRNA] (PMID 22228805)
- AHR protein affects the reaction [Benzo(a)pyrene affects the expression of MAB21L2 mRNA] (PMID 22228805)
- AHR protein affects the reaction [Benzo(a)pyrene affects the expression of MAK mRNA] (PMID 22228805)
- AHR protein affects the reaction [Benzo(a)pyrene affects the expression of MAMDC4 mRNA] (PMID 22228805)
- AHR protein affects the reaction [Benzo(a)pyrene affects the expression of MAN2A2 mRNA] (PMID 22228805)
- AHR protein affects the reaction [Benzo(a)pyrene affects the expression of MAP2K1 mRNA] (PMID 22228805)
- AHR protein affects the reaction [Benzo(a)pyrene affects the expression of MAP2K2 mRNA] (PMID 22228805)
- AHR protein affects the reaction [Benzo(a)pyrene affects the expression of MAP2K5 mRNA] (PMID 22228805)
- AHR protein affects the reaction [Benzo(a)pyrene affects the expression of MAP7D3 mRNA] (PMID 22228805)
- AHR protein affects the reaction [Benzo(a)pyrene affects the expression of MAPKAP1 mRNA] (PMID 22228805)
- AHR protein affects the reaction [Benzo(a)pyrene affects the expression of MAPT mRNA] (PMID 22228805)
- AHR protein affects the reaction [Benzo(a)pyrene affects the expression of MARCHF1 mRNA] (PMID 22228805)
- AHR protein affects the reaction [Benzo(a)pyrene affects the expression of MCAT mRNA] (PMID 22228805)
- AHR protein affects the reaction [Benzo(a)pyrene affects the expression of MCCC1 mRNA] (PMID 22228805)
- AHR protein affects the reaction [Benzo(a)pyrene affects the expression of MDH1 mRNA] (PMID 22228805)
- AHR protein affects the reaction [Benzo(a)pyrene affects the expression of MDK mRNA] (PMID 22228805)
- AHR protein affects the reaction [Benzo(a)pyrene affects the expression of MDM4 mRNA] (PMID 22228805)
- AHR protein affects the reaction [Benzo(a)pyrene affects the expression of ME1 mRNA] (PMID 22228805)
- AHR protein affects the reaction [Benzo(a)pyrene affects the expression of ME2 mRNA] (PMID 22228805)
- AHR protein affects the reaction [Benzo(a)pyrene affects the expression of MED10 mRNA] (PMID 22228805)
- AHR protein affects the reaction [Benzo(a)pyrene affects the expression of MED11 mRNA] (PMID 22228805)
- AHR protein affects the reaction [Benzo(a)pyrene affects the expression of MEGF9 mRNA] (PMID 22228805)
- AHR protein affects the reaction [Benzo(a)pyrene affects the expression of MELTF mRNA] (PMID 22228805)
- AHR protein affects the reaction [Benzo(a)pyrene affects the expression of METTL27 mRNA] (PMID 22228805)
- AHR protein affects the reaction [Benzo(a)pyrene affects the expression of MGAT4B mRNA] (PMID 22228805)
- AHR protein affects the reaction [Benzo(a)pyrene affects the expression of MGL2 mRNA] (PMID 22228805)
- AHR protein affects the reaction [Benzo(a)pyrene affects the expression of MGLL mRNA] (PMID 22228805)
- AHR protein affects the reaction [Benzo(a)pyrene affects the expression of MGST3 mRNA] (PMID 22228805)
- AHR protein affects the reaction [Benzo(a)pyrene affects the expression of MID1IP1 mRNA] (PMID 22228805)
- AHR protein affects the reaction [Benzo(a)pyrene affects the expression of MIEF2 mRNA] (PMID 22228805)
- AHR protein affects the reaction [Benzo(a)pyrene affects the expression of MIXL1 mRNA] (PMID 22228805)
- AHR protein affects the reaction [Benzo(a)pyrene affects the expression of MLKL mRNA] (PMID 22228805)
- AHR protein affects the reaction [Benzo(a)pyrene affects the expression of MLX mRNA] (PMID 22228805)
- AHR protein affects the reaction [Benzo(a)pyrene affects the expression of MMAB mRNA] (PMID 22228805)
- AHR protein affects the reaction [Benzo(a)pyrene affects the expression of MME mRNA] (PMID 22228805)
- AHR protein affects the reaction [Benzo(a)pyrene affects the expression of MMP15 mRNA] (PMID 22228805)
- AHR protein affects the reaction [Benzo(a)pyrene affects the expression of MPRIP mRNA] (PMID 22228805)
- AHR protein affects the reaction [Benzo(a)pyrene affects the expression of MRPS25 mRNA] (PMID 22228805)
- AHR protein affects the reaction [Benzo(a)pyrene affects the expression of MS4A7 mRNA] (PMID 22228805)
- AHR protein affects the reaction [Benzo(a)pyrene affects the expression of MSLNL mRNA] (PMID 22228805)
- AHR protein affects the reaction [Benzo(a)pyrene affects the expression of MSMB mRNA] (PMID 22228805)
- AHR protein affects the reaction [Benzo(a)pyrene affects the expression of MTCH2 mRNA] (PMID 22228805)
- AHR protein affects the reaction [Benzo(a)pyrene affects the expression of MTG1 mRNA] (PMID 22228805)
- AHR protein affects the reaction [Benzo(a)pyrene affects the expression of MTOR mRNA] (PMID 22228805)
- AHR protein affects the reaction [Benzo(a)pyrene affects the expression of MYG1 mRNA] (PMID 22228805)
- AHR protein affects the reaction [Benzo(a)pyrene affects the expression of MYOCD mRNA] (PMID 22228805)
- AHR protein affects the reaction [Benzo(a)pyrene affects the expression of MYOZ2 mRNA] (PMID 22228805)
- AHR protein affects the reaction [Benzo(a)pyrene affects the expression of NAIF1 mRNA] (PMID 22228805)
- AHR protein affects the reaction [Benzo(a)pyrene affects the expression of NAPSA mRNA] (PMID 22228805)
- AHR protein affects the reaction [Benzo(a)pyrene affects the expression of NAV1 mRNA] (PMID 22228805)
- AHR protein affects the reaction [Benzo(a)pyrene affects the expression of NCDN mRNA] (PMID 22228805)
- AHR protein affects the reaction [Benzo(a)pyrene affects the expression of NCKAP1L mRNA] (PMID 22228805)
- AHR protein affects the reaction [Benzo(a)pyrene affects the expression of NDST1 mRNA] (PMID 22228805)
- AHR protein affects the reaction [Benzo(a)pyrene affects the expression of NDUFA9 mRNA] (PMID 22228805)
- AHR protein affects the reaction [Benzo(a)pyrene affects the expression of NDUFS4 mRNA] (PMID 22228805)
- AHR protein affects the reaction [Benzo(a)pyrene affects the expression of NEURL1A mRNA] (PMID 22228805)
- AHR protein affects the reaction [Benzo(a)pyrene affects the expression of NEURL4 mRNA] (PMID 22228805)
- AHR protein affects the reaction [Benzo(a)pyrene affects the expression of NFS1 mRNA] (PMID 22228805)
- AHR protein affects the reaction [Benzo(a)pyrene affects the expression of NLGN2 mRNA] (PMID 22228805)
- AHR protein affects the reaction [Benzo(a)pyrene affects the expression of NLRX1 mRNA] (PMID 22228805)
- AHR protein affects the reaction [Benzo(a)pyrene affects the expression of NME7 mRNA] (PMID 22228805)
- AHR protein affects the reaction [Benzo(a)pyrene affects the expression of NMRAL1 mRNA] (PMID 22228805)
- AHR protein affects the reaction [Benzo(a)pyrene affects the expression of NOLA3 mRNA] (PMID 22228805)
- AHR protein affects the reaction [Benzo(a)pyrene affects the expression of NOTCH3 mRNA] (PMID 22228805)
- AHR protein affects the reaction [Benzo(a)pyrene affects the expression of NPEPL1 mRNA] (PMID 22228805)
- AHR protein affects the reaction [Benzo(a)pyrene affects the expression of NR2F6 mRNA] (PMID 22228805)
- AHR protein affects the reaction [Benzo(a)pyrene affects the expression of NRAP mRNA] (PMID 22228805)
- AHR protein affects the reaction [Benzo(a)pyrene affects the expression of NSMCE1 mRNA] (PMID 22228805)
- AHR protein affects the reaction [Benzo(a)pyrene affects the expression of NSMCE2 mRNA] (PMID 22228805)
- AHR protein affects the reaction [Benzo(a)pyrene affects the expression of NSUN5 mRNA] (PMID 22228805)
- AHR protein affects the reaction [Benzo(a)pyrene affects the expression of NT5C2 mRNA] (PMID 22228805)
- AHR protein affects the reaction [Benzo(a)pyrene affects the expression of NT5C3B mRNA] (PMID 22228805)
- AHR protein affects the reaction [Benzo(a)pyrene affects the expression of NTRK2 mRNA] (PMID 22228805)
- AHR protein affects the reaction [Benzo(a)pyrene affects the expression of NTRK3 mRNA] (PMID 22228805)
- AHR protein affects the reaction [Benzo(a)pyrene affects the expression of NUDT7 mRNA] (PMID 22228805)
- AHR protein affects the reaction [Benzo(a)pyrene affects the expression of NUP43 mRNA] (PMID 22228805)
- AHR protein affects the reaction [Benzo(a)pyrene affects the expression of NXT1 mRNA] (PMID 22228805)
- AHR protein affects the reaction [Benzo(a)pyrene affects the expression of OAS1G mRNA] (PMID 22228805)
- AHR protein affects the reaction [Benzo(a)pyrene affects the expression of OR4P23 mRNA] (PMID 22228805)
- AHR protein affects the reaction [Benzo(a)pyrene affects the expression of OR52Z14 mRNA] (PMID 22228805)
- AHR protein affects the reaction [Benzo(a)pyrene affects the expression of OR5AN10 mRNA] (PMID 22228805)
- AHR protein affects the reaction [Benzo(a)pyrene affects the expression of OR5BE3 mRNA] (PMID 22228805)
- AHR protein affects the reaction [Benzo(a)pyrene affects the expression of OR9I1B mRNA] (PMID 22228805)
- AHR protein affects the reaction [Benzo(a)pyrene affects the expression of OSR2 mRNA] (PMID 22228805)
- AHR protein affects the reaction [Benzo(a)pyrene affects the expression of OTOP1 mRNA] (PMID 22228805)
- AHR protein affects the reaction [Benzo(a)pyrene affects the expression of P3H1 mRNA] (PMID 22228805)
- AHR protein affects the reaction [Benzo(a)pyrene affects the expression of PACSIN3 mRNA] (PMID 22228805)
- AHR protein affects the reaction [Benzo(a)pyrene affects the expression of PANK1 mRNA] (PMID 22228805)
- AHR protein affects the reaction [Benzo(a)pyrene affects the expression of PAQR9 mRNA] (PMID 22228805)
- AHR protein affects the reaction [Benzo(a)pyrene affects the expression of PARP16 mRNA] (PMID 22228805)
- AHR protein affects the reaction [Benzo(a)pyrene affects the expression of PBSN mRNA] (PMID 22228805)
- AHR protein affects the reaction [Benzo(a)pyrene affects the expression of PCCA mRNA] (PMID 22228805)
- AHR protein affects the reaction [Benzo(a)pyrene affects the expression of PCF11 mRNA] (PMID 22228805)
- AHR protein affects the reaction [Benzo(a)pyrene affects the expression of PCNX1 mRNA] (PMID 22228805)
- AHR protein affects the reaction [Benzo(a)pyrene affects the expression of PCSK4 mRNA] (PMID 22228805)
- AHR protein affects the reaction [Benzo(a)pyrene affects the expression of PCX mRNA] (PMID 22228805)
- AHR protein affects the reaction [Benzo(a)pyrene affects the expression of PCYT2 mRNA] (PMID 22228805)
- AHR protein affects the reaction [Benzo(a)pyrene affects the expression of PDCD11 mRNA] (PMID 22228805)
- AHR protein affects the reaction [Benzo(a)pyrene affects the expression of PDCD6IP mRNA] (PMID 22228805)
- AHR protein affects the reaction [Benzo(a)pyrene affects the expression of PDE4A mRNA] (PMID 22228805)
- AHR protein affects the reaction [Benzo(a)pyrene affects the expression of PDE4DIP mRNA] (PMID 22228805)
- AHR protein affects the reaction [Benzo(a)pyrene affects the expression of PDHB mRNA] (PMID 22228805)
- AHR protein affects the reaction [Benzo(a)pyrene affects the expression of PDPN mRNA] (PMID 22228805)
- AHR protein affects the reaction [Benzo(a)pyrene affects the expression of PEX26 mRNA] (PMID 22228805)
- AHR protein affects the reaction [Benzo(a)pyrene affects the expression of PEX7 mRNA] (PMID 22228805)
- AHR protein affects the reaction [Benzo(a)pyrene affects the expression of PFKFB2 mRNA] (PMID 22228805)
- AHR protein affects the reaction [Benzo(a)pyrene affects the expression of PFKL mRNA] (PMID 22228805)
- AHR protein affects the reaction [Benzo(a)pyrene affects the expression of PHACTR1 mRNA] (PMID 22228805)
- AHR protein affects the reaction [Benzo(a)pyrene affects the expression of PHAX mRNA] (PMID 22228805)
- AHR protein affects the reaction [Benzo(a)pyrene affects the expression of PHF11D mRNA] (PMID 22228805)
- AHR protein affects the reaction [Benzo(a)pyrene affects the expression of PHF13 mRNA] (PMID 22228805)
- AHR protein affects the reaction [Benzo(a)pyrene affects the expression of PHF19 mRNA] (PMID 22228805)
- AHR protein affects the reaction [Benzo(a)pyrene affects the expression of PHLDB1 mRNA] (PMID 22228805)
